Ortholog: endoglycosylceramidase
KEGG ortholog K05991
EC: 3.2.1.123

## Functional classification
* KEGG Orthology (KO) > Not Included in Pathway or Brite > Unclassified: metabolism > Enzymes with EC numbers
* Enzymes > 3. Hydrolases > 3.2  Glycosylases > 3.2.1  Glycosidases, i.e. enzymes that hydrolyse O- and S-glycosyl compounds > 3.2.1.123  endoglycosylceramidase

## Cross-references
* GO: 0047876
* CAZy: GH5

## References
* Han YB et al. Structural Insights into the Broad Substrate Specificity of a Novel Endoglycoceramidase I Belonging to a New Subfamily of GH5 Glycosidases. J Biol Chem 292:4789-4800 (2017) PMID:28179425
